Subunit: AIM2
Organism: Homo sapiens

Complexes listed under this subunit:
- AIM2 x2 [PDB; PDB:7k3r, PDB:3rn5, PDB:3rn2]